CADM3: pathway-derived functional interactions
Reactome functional interaction network. Organism: Homo sapiens.

CADM3 is functionally linked, without direction, to [same complex, shared input] CADM1, NECTIN1, NECTIN3.